htrA regulon
Bacillus subtilis 168, CoryneRegNet 7

Regulator gene: BSU_12900, membrane bound serine protease Do, quality control protease and chaperone (heat-shock protein)

Targets (1):
- htrA (BSU_12900), membrane bound serine protease Do, quality control protease and chaperone (heat-shock protein): site GACTCAGTCCTTTCATATACAATATGAAGTGTACCGTTTTCCGCACTTTTTCACAATTTCCCATAATCTTTTCATTTTTATCCCACAGTTTTTGTTTATGATAAACTCAAGTC, experimental (DBTBS), PMID 10692364
